Lipophagy

Organism: Homo sapiens
Source: Reactome R-HSA-9613354; GO: lipophagy (GO:0061724)

Triglycerides stored in lipid droplets are hydrolysed under nutrient starvation to release fatty acids for energy. The content of lipid droplets may vary but they are all coated with a protective protein called perilipin. When this protein is degraded, lipid droplets associate with autophagic components and breakdown into fatty acids (Ward C et al. 2016, Schulze R J et al. 2017). This process is termed as lipophagy (Singh R et al. 2009).
Evidence (PubMed): 28642194, 26778751, 19339967

Part of: Selective autophagy

Steps in order:

Step 1. PLINs bind HSPA8
Inputs: PLINs on lipid droplet surface [lipid droplet] + HSPA8(2-646) [cytosol]
Outputs: PLINs:HSPA8 [lipid droplet]
Lipophagy is the process of autophagic degradation of lipid droplets into fatty acids. A key step in this process is the elimination of perilipin (PLIN) proteins on lipid droplet surface. This mechanism is initiated when the cytosolic Heat shock cognate 71 kDa protein (HSPA8) binds PLIN2 and PLIN3 on the lipid droplet surface. Consequently, perilipins are phosphorylated and targeted to degradation making the lipid available for hydrolysis (S Kaushik et al. 2015). Experiments confirming this interaction were performed in rats.
Where:
  PLINs on lipid droplet surface = any of PLIN2, PLIN3(1-434)
  PLINs:HSPA8 = complex of PLINs on lipid droplet surface, HSPA8(2-646)
Evidence (PubMed): 25961502
Follows, from another pathway: HSPA8 dissociates from LAMP2A-bound substrate (in Chaperone Mediated Autophagy); HSPA8 dissociates from LAMP2a (in Chaperone Mediated Autophagy)
Followed by: step 2

Step 2. PLINs:HSPA8 binds PRKAA2
Inputs: PLINs:HSPA8 [lipid droplet] + PRKAA2 [cytosol]
Outputs: PLINs:HSPA8:PRKAA2 [lipid droplet]
Lipophagy is the process of autophagic degradation of lipid droplets into fatty acids. Lipid droplets are coated with perilipin (PLIN) protiens and they need to be eliminated for the degradation of the lipids inside. Cytosolic Heat shock cognate 71 kDa protein (HSPA8) binds PLIN2 and PLIN3 on the lipid droplet surface. Consequently, PRKAA2 bind and phosphorylate perilipins targeting them for lipophagy (S Kaushik et al. 2015, S Kaushik et al. 2016). Experiments confirming this interaction were performed in mouse.
Where:
  PLINs:HSPA8:PRKAA2 = complex of PLINs:HSPA8, PRKAA2
Evidence (PubMed): 26902588, 25961502
Followed by: step 3

Step 3. PRKAA2 phosphorylates PLINs
Inputs: PLINs:HSPA8:PRKAA2 [lipid droplet] + ATP [cytosol]
Outputs: p-PLINs:HSPA8:PRKAA2 [lipid droplet] + ADP [cytosol]
Catalyst: AMPK-alpha2:AMPK-beta:AMPK-gamma:AMP [cytosol], protein serine/threonine kinase activity (active unit: p-T172-PRKAA2) (EC 2.7.11.-)
Lipophagy is the process of autophagic degradation of lipid droplets into fatty acids. Lipid droplets are coated with perilipin (PLIN) proteins and they need to be eliminated for the degradation of the lipids inside. Cytosolic Heat shock cognate 71 kDa protein (HSPA8) binds PLIN2 and PLIN3 on the lipid droplet surface. Subsequently, AMPK binds and phosphorylates perilipins targeting them for lipophagy (S Kaushik et al. 2015, S Kaushik et al. 2016). The precise phosphorylation site(s) on PLINs are unknown. Experiments confirming this finding were performed in mouse models.
Where:
  p-PLINs:HSPA8:PRKAA2 = complex of PRKAA2, p-PLINs:HSPA8
  p-PLINs:HSPA8 = complex of Phosphorylated PLINs on lipid droplet surface, HSPA8(2-646)
  Phosphorylated PLINs on lipid droplet surface = any of p-PLIN2, p-PLIN3
  p-PLIN2: with phosphorylated residue
  p-PLIN3: with phosphorylated residue
  AMPK-alpha2:AMPK-beta:AMPK-gamma:AMP = complex of AMPK beta, AMPK gamma:AMP, p-T172-PRKAA2
  AMPK beta = any of PRKAB1, PRKAB2
  AMPK gamma:AMP = complex of AMP, AMPK gamma
  AMPK gamma = any of PRKAG1, PRKAG2, PRKAG3
  p-T172-PRKAA2: with O-phospho-L-threonine at 172
Evidence (PubMed): 26902588, 25961502
Followed by: step 4

Step 4. PRKAA2 dissociate from p-PLINs:HSPA8
Inputs: p-PLINs:HSPA8:PRKAA2 [lipid droplet]
Outputs: PRKAA2 [cytosol] + p-PLINs:HSPA8 [lipid droplet]
Once phosphorylated, PLINs are believed to dissociate from PRKAA2 and translocate to the cytosol (S Kaushik et al. 2015, S Kaushik et al. 2016). The precise dissociation mechanism of Plins is unclear. The experiments showing this finding were performed in mouse models.
Evidence (PubMed): 26902588, 25961502
Followed by: step 2, step 5

Step 5. p-PLINs translocate from lipid droplet surface to cytosol
Inputs: p-PLINs:HSPA8 [lipid droplet]
Outputs: p-PLINs:HSPA8 [cytosol]
Lipophagy is the process of autophagic degradation of lipid droplets into fatty acids. Lipid droplets are coated with perilipin (PLIN) proteins and they need to be eliminated for the degradation of the lipids inside. Cytosolic Heat shock cognate 71 kDa protein (HSPA8) binds PLIN2 and PLIN3 on the lipid droplet surface. Subsequently, PRKAA2 binds and phosphorylates perilipins. Phosphorylated PLINs dissociate from PRKAA2 and are believed to translocate to the cytosol (S Kaushik et al. 2015, S Kaushik et al. 2016). Experiments suggesting this event were performed in mouse models.
Evidence (PubMed): 26902588, 25961502
Leads on, in another pathway, to: HSPA8 binds substrate (in Chaperone Mediated Autophagy); Chaperone Mediated Autophagy

Genes (9): HSPA8, PLIN2, PLIN3, PRKAA2, PRKAB1, PRKAB2, PRKAG1, PRKAG2, PRKAG3